Organism: Pseudomonas paraeruginosa (strain DSM 24068 / PA7) (Pseudomonas aeruginosa (strain PA7))

Sub-pathway: L-isoleucine from 2-oxobutanoate
Step 2 of 4: Ketol-acid reductoisomerase (NADP(+)), gene ilvC (PSPA7_5408), UniProt A6VCE7, EC 1.1.1.86
  (2R)-2,3-dihydroxy-3-methylbutanoate + NADP(+) = (2S)-2-acetolactate + NADPH + H(+) [RHEA:22068]
  (2R,3R)-2,3-dihydroxy-3-methylpentanoate + NADP(+) = (S)-2-ethyl-2-hydroxy-3-oxobutanoate + NADPH + H(+) [RHEA:13493]
  Cofactors: Mg(2+)
  Evidence for the pathway: by sequence model
Step 3 of 4: Dihydroxy-acid dehydratase, gene ilvD (PSPA7_0446), UniProt A6UYF6, EC 4.2.1.9
  (2R)-2,3-dihydroxy-3-methylbutanoate => 3-methyl-2-oxobutanoate + H2O [RHEA:24809]
  (2R,3R)-2,3-dihydroxy-3-methylpentanoate => (S)-3-methyl-2-oxopentanoate + H2O [RHEA:27694]
  Cofactors: [2Fe-2S] cluster, Mg(2+)
  Function: Functions in the biosynthesis of branched-chain amino acids. Catalyzes the dehydration of (2R,3R)-2,3-dihydroxy-3-methylpentanoate (2,3-dihydroxy-3-methylvalerate) into 2-oxo-3-methylpentanoate (2-oxo-3-methylvalerate) and of (2R)-2,3-dihydroxy-3-methylbutanoate (2,3-dihydroxyisovalerate) into 2-oxo-3-methylbutanoate (2-oxoisovalerate), the penultimate precursor to L-isoleucine and L-valine, respectively.
  Evidence for the pathway: by sequence model

Pathway: L-isoleucine biosynthesis (amino-acid biosynthesis) in Pseudomonas paraeruginosa (strain DSM 24068 / PA7) (Pseudomonas aeruginosa (strain PA7)).
